rnu12 (ZFIN:ZDB-NCRNAG-190123-1)
GO-CAM causal activity model. Organism: Danio rerio.

Annotated activities:
- rnu12 acts causally upstream of or within regulation of cell population proliferation [mutant phenotype: PMID 18022366]
Other statements:
- rnu12 (located in cytoplasm) [direct assay: PMID 18022366]
- rnu12 (located in nuclear outer membrane) [direct assay: PMID 18022366]